Genes targeted by DE miRNAs enriched in the downstream of p53 signaling pathway
Comparative microRNA Transcriptomes in Domestic Goats Reveal Acclimatization to High Altitude. Siyuan Feng, et al. Front Genet. 2020;11:809. PMC7411263, F7

Regulation of genes targeted by DE miRNAs enriched in the downstream of p53 signaling pathway. The up- and down-arrows in red mean up- and down-regulation of DE miRNAs or genes, respectively. The clip art of tissues were created on our own.

Candidate Homo sapiens genes, from OCR of the figure and alias matching: RRM2B, CCND2, CDK6
